Notch signaling pathway
A comprehensive review of oncogenic Notch signaling in multiple myeloma. Justin Roosma, et al. PeerJ. 2024;12(NA). PMC11608568, F1

Notch cell-to-cell interaction between a sending (purple membrane) and receiving cell (blue membrane). Notch receptor components: EGF (epidermal growth factor repeats), NRR (negative regulatory region), HD (heterodimerization domain), RAM (RBPjκ associated motif), ANK (Ankyrin domain), TAD (transactivation domain), and PEST (proline, glutamate, serine, threonine rich domain). Notch ligand components: EGF (epidermal growth factor repeats), and DSL (delta serrate ligand). Adapted from Biorender.com

Possible Homo sapiens genes, matched automatically to the figure's text: NOTCH1, NOTCH2, NOTCH3, NOTCH4, EGF, ADAM10, RAB27A, RAMAC, CCDC26, ANK1, ANKH, CSHL1, RBPJ, SMPX
